3-methyl-2-butenenitrile (cpd46592) in ModelSEED biochemistry

formula C5H7N, charge 0, mass 81.117; SMILES CC(C)=CC#N; InChIKey AUGKLUNRHYPDAM-UHFFFAOYSA-N

MetaCyc CPD-22479

Formed in:
- 3-hydroxy-3-methylbutanenitrile <=> H2O + 3-methyl-2-butenenitrile (rxn60681)
Consumed in:
- O2 + Reduced flavin + 3-methyl-2-butenenitrile <=> H2O + H+ + Flavin + (Z)-4-hydroxy-3-methylbut-2-enenitrile (rxn57706)